EC 1.2.1.47, 4-trimethylammoniobutyraldehyde dehydrogenase (SABIO-RK enzyme)
Other names: 4-trimethylammoniobutanal:NAD+ 1-oxidoreductase; 4-trimethylaminobutyraldehyde dehydrogenase; 4-N-trimethylaminobutyraldehyde dehydrogenase
Class: Oxidoreductases > Acting on the aldehyde or oxo group of donors > With NAD(+) or NADP(+) as acceptor

Reactions measured:
- NAD+ + H2O + 4-Trimethylammoniobutanal <-> NADH + H+ + 4-Trimethylammoniobutanoate
- H2O + NADP+ + 4-Trimethylammoniobutanal <-> H+ + NADPH + 4-Trimethylammoniobutanoate
- 4-Trimethylammoniobutanal + ALDH9A1 <-> Enzyme-ligand complex
- Betaine aldehyde + ALDH9A1 <-> Enzyme-ligand complex